Organism: Homo sapiens

Complexes listed under this subunit:
- SLBP-SLIP1 complex: [this subunit], SLBP [ComplexPortal; PMID 24617759, 29212286, 18927579, 23804756, 14755292]

Subunit: MIF4GD